Data on one enzyme class from the literature (BRENDA)
Reaction: geranyl diphosphate + 3-[(Z)-2-isocyanoethenyl]-1H-indole = 3-geranyl-3-[(Z)-2-isocyanoethenyl]-1H-indole + diphosphate
Natural substrates and products in Fischerella ambigua: 3-[(E)-2-isocyanoethenyl]-1H-indole + geranyl diphosphate -> 2-[(2E)-3,7-dimethylocta-2,6-dien-1-yl]-3-[(Z)-2-isocyanoethenyl]-1H-indole + 3-[(2E)-3,7-dimethylocta-2,6-dien-1-yl]-3-[(Z)-2-isocyanoethenyl]-3H-indole (preferred reaction) [Li 2015, Wang 2018]
Substrates and products in Fischerella ambigua: 3-[(E)-2-isocyanoethenyl]-1H-indole + dimethylallyl diphosphate -> 3-[(E)-2-isocyanoethenyl]-2-(3-methylbut-2-en-1-yl)-1H-indole + 3-[(E)-2-isocyanoethenyl]-3-(3-methylbut-2-en-1-yl)-3H-indole [Li 2015, Wang 2018]
Cloning in Fischerella ambigua: expressed in Escherichia coli BL21(DE3) cells [Li 2015]
Natural substrates and products in Fischerella ambigua UTEX 1903: 3-[(E)-2-isocyanoethenyl]-1H-indole + geranyl diphosphate -> 2-[(2E)-3,7-dimethylocta-2,6-dien-1-yl]-3-[(Z)-2-isocyanoethenyl]-1H-indole + 3-[(2E)-3,7-dimethylocta-2,6-dien-1-yl]-3-[(Z)-2-isocyanoethenyl]-3H-indole (preferred reaction) [Li 2015, Wang 2018]
Substrates and products in Fischerella ambigua UTEX 1903: 3-[(E)-2-isocyanoethenyl]-1H-indole + dimethylallyl diphosphate -> 3-[(E)-2-isocyanoethenyl]-2-(3-methylbut-2-en-1-yl)-1H-indole + 3-[(E)-2-isocyanoethenyl]-3-(3-methylbut-2-en-1-yl)-3H-indole [Li 2015, Wang 2018]

Enzyme: EC 2.5.1.146: 3-geranyl-3-[(Z)-2-isocyanoethenyl]indole synthase.
Class: Transferases > Transferring alkyl or aryl groups, other than methyl groups > Transferring alkyl or aryl groups, other than methyl groups (only sub-subclass identified to date)
Synonyms: famD2
MetaCyc pathways: 12-epi-fischerindole biosynthesis; 12-epi-hapalindole biosynthesis; hapalindole H biosynthesis
Protein in Fischerella ambigua: studied in [Li 2015]; ambP1 (V5TDZ4) [Wang 2018]
Names used in Fischerella ambigua: famD2 [Li 2015, Wang 2018]
Protein in Fischerella ambigua UTEX 1903: studied in [Li 2015]; ambP1 (V5TDZ4) [Wang 2018]

References:
[Li 2015] Li, S.; Lowell, A.N.; Yu, F.; Raveh, A.; Newmister, S.A.; Bair, N.; Schaub, J.M.; Williams, R.M.; Sherman, D.H. Hapalindole/ambiguine biogenesis is mediated by a cope rearrangement, C-C bond-forming cascade (2015), J. Am. Chem. Soc., 137, 15366-15369 .
[Wang 2018] Wang, J.; Chen, C.C.; Yang, Y.; Liu, W.; Ko, T.P.; Shang, N.; Hu, X.; Xie, Y.; Huang, J.W.; Zhang, Y.; Guo, R.T. Structural insight into a novel indole prenyltransferase in hapalindole-type alkaloid biosynthesis (2018), Biochem. Biophys. Res. Commun., 495, 1782-1788 .